zinc deuteroporphyrin IX 2,4-bis(glycol)
Rattus norvegicus, Comparative Toxicogenomics Database, MeSH C060750

Zinc deuteroporphyrin IX 2,4-bis(glycol) results in decreased activity of protein:
- Hmox1 (PMID 7524564)
